Possible Homo sapiens genes, matched automatically to the figure's text: RHEB, TSC2, EIF4B, BCR, RAC1, CD19, CDC37, PTEN, PROC, BRCA1, RBL2, BAD, MEI1, MYB

Caption: PI3K-Akt Signaling Pathway Analysis in Atopic Dermatitis Modulation by Lithospermum erythrorhizon
Paper: Exploration of the mechanism of Lithospermum erythrorhizon oil in treating atopic dermatitis based on network pharmacology and experimental validation of the PI3K-Akt pathway regulation. Weisheng Hu, et al. Heliyon. 2025 Jan 30;11(2). PMC11791135, F6
Pathway figure: Exploration of the mechanism of Lithospermum erythrorhizon oil in treating atopic dermatitis based on network pharmacology and experimental validation of the PI3K-Akt pathway regulation
